Integration of Transcriptome and Metabolome Provides New Insights to Flavonoids Biosynthesis in Dendrobium huoshanense
Integration of Transcriptome and Metabolome Provides New Insights to Flavonoids Biosynthesis in Dendrobium huoshanense. Yingdan Yuan, et al. Front Plant Sci. 2022;13:850090. PMC8964182, F6

The pathway associated with flavonoid biosynthesis in D. huoshanense. The expression heatmap of the key metabolites and transcripts for flavonoid synthesis between four groups was shown by the colored cell on the bottom. Key enzyme gene abbreviation: PAL, phenylalanine ammonia lyase; 4CL, 4-coumarate: CoA ligase; C4H, cinnamate 4-hydroxylase; CHS, chalcone synthase; CHI, chalcone isomerase; F3H, flavonoid 3-hydroxylase; F3’H, flavonoid 3’-hydroxylase; F3’5’H, flavonoid 3’,5’-hydroxylase; FNS, flavone synthase; FLS, flavonol synthase; AOMT, flavonoid O-methyltransferase.
